Potential mechanism(s) of endocrine-disrupting chemicals (EDC) action
Molecular mechanism(s) of endocrine-disrupting chemicals and their potent oestrogenicity in diverse cells and tissues that express oestrogen receptors. Hye-Rim Lee, et al. J Cell Mol Med. 2013 Jan;17(1):1-11. PMC3823132, F1

Potential mechanism(s) of endocrine-disrupting chemicals (EDC) action. In the ‘genomic pathway’ of EDC action, EDCs interfere with oestrogen (E2) binding to oestrogen receptors (ERs). EDCs bind to ERs instead of E2, and can thus affect the transcription of target genes in the nucleus by binding to the oestrogen response element (ERE) of target genes. The ‘non-genomic pathway’ of EDC action may occur through ER such as G protein-coupled receptor (GPR30) located in the cytoplasmic membrane. Activation of GPR30 by EDCs leads to rapid downstream cellular signalling. This induces subsequent stimulation of protein kinase activation and phosphorylation, which in turn may affect the transcription of target genes. The resulting changes by interaction between ERs and GPR30 in gene expression and intracellular signalling can cause cellular response without regulation, which may produce adverse effects of EDCs on organs.

Automatic matches of the figure's words to Homo sapiens gene names (unchecked): GPER1, AKT1, AKT2, AKT3, GNAO1, GNAI1, GNAI2, GNAI3, GNAT1, GNAT2, GNAT3, GNAZ, GNAS, GNAL, GNAQ, GNA11, GNA14, GNA15, GNA12, GNA13, MAPK3, MAPK1
